(4R)-4-phosphopentanoyl-CoA = (2E)-pentenoyl-CoA + phosphate
Rhea reaction RHEA:87139

Left side:
- (4R)-4-phosphopentanoyl-CoA [(4R)-phosphopentanoyl-CoA(6−)]: CHEBI:747828; formula C26H39N7O21P4S, charge -6
Right side:
- (2E)-pentenoyl-CoA [(2E)-pentenoyl-CoA(4−)]: CHEBI:86160; formula C26H38N7O17P3S, charge -4; SMILES CC/C=C/C(=O)SCCNC(=O)CCNC(=O)[C@H](O)C(C)(C)COP(=O)([O-])OP(=O)([O-])OC[C@H]1O[C@@H](n2cnc3c(N)ncnc32)[C@H](O)[C@@H]1OP(=O)([O-])[O-]
- phosphate [hydrogenphosphate]: CHEBI:43474; formula HO4P, charge -2; SMILES O=P([O-])([O-])O
Reaction SMILES (left to right): CC(CCC(=O)SCCNC(=O)CCNC(=O)[C@H](O)C(C)(C)COP(=O)([O-])OP(=O)([O-])OC[C@H]1O[C@@H](N2C=NC3=C2N=CN=C3N)[C@H](O)[C@@H]1OP(=O)([O-])[O-])OP(=O)([O-])[O-]>>CC/C=C/C(=O)SCCNC(=O)CCNC(=O)[C@H](O)C(C)(C)COP(=O)([O-])OP(=O)([O-])OC[C@H]1O[C@@H](N2C=NC3=C2N=CN=C3N)[C@H](O)[C@@H]1OP(=O)([O-])[O-].O=P([O-])([O-])O
Status: approved, chemically balanced.
Comment: According to PMID:40537578 FAD is needed, however, FAD is not terminally reduced to FADH2, as it does not require an electron acceptor to be regenerated after catalysis in vitro. So, they suggest a mechanism by which FAD is first reduced but later donates a hydride as part of the phosphoelimination mechanism to return to an oxidized state.

Enzymes curated in Swiss-Prot (2 proteins, 2 organisms):
- Mus musculus (Mouse): Acad10, Acyl-CoA dehydrogenase family member 10 (Q8K370; physiological direction left-to-right; experimental; PMID:40537578)
- Homo sapiens (Human): ACAD10, Acyl-CoA dehydrogenase family member 10 (Q6JQN1; physiological direction left-to-right; by similarity)

Literature: PMID:40537578
